CP 96345
Rattus norvegicus, Comparative Toxicogenomics Database, MeSH C066892

Interactions in context:
- CP 96345 inhibits the reaction [Capsaicin results in increased secretion of POMC protein] (PMID 8925284)
- CP 96345 inhibits the reaction [GR 73632 promotes the reaction [Capsaicin results in increased secretion of TAC1 protein]] (PMID 18809416)
- CP 96345 inhibits the reaction [TAC1 protein affects the localization of TACR1 protein] (PMID 7524481)
- CP 96345 inhibits the reaction [GR 73632 results in increased phosphorylation of TRPV1 protein] (PMID 18809416)

Effects on cell and tissue processes:
- CP 96345 inhibits the reaction [[TAC1 protein modified form results in increased positive regulation of mast cell activation] which results in increased secretion of Histamine], in Peritoneum, Mast Cells, Cells, Cultured (PMID 31993675)
- CP 96345 results in increased positive regulation of mast cell activation, in Peritoneum, Mast Cells, Cells, Cultured (PMID 31993675)
- [CP 96345 results in increased positive regulation of mast cell activation] which results in increased secretion of Histamine, in Peritoneum, Mast Cells, Cells, Cultured (PMID 31993675)
